Organism: Methanococcus maripaludis (strain C6 / ATCC BAA-1332)

Member: GTP-dependent dephospho-CoA kinase, gene MmarC6_0469, UniProt A9A6J1, EC 2.7.1.237
  3'-dephospho-CoA + GTP = GDP + CoA + H(+) [RHEA:61156]
  Evidence for the pathway: by sequence model

Pathway: coenzyme A biosynthesis (cofactor biosynthesis) in Methanococcus maripaludis (strain C6 / ATCC BAA-1332).
